Organism: Desulfovibrio desulfuricans (strain ATCC 27774 / DSM 6949 / MB)

Member: Pyridoxal 5'-phosphate synthase subunit PdxS, gene pdxS (Ddes_1898), UniProt B8J2D5, EC 4.3.3.6
  aldehydo-D-ribose 5-phosphate + D-glyceraldehyde 3-phosphate + L-glutamine = pyridoxal 5'-phosphate + L-glutamate + phosphate + 3 H2O + H(+) [RHEA:31507]
  Function: Catalyzes the formation of pyridoxal 5'-phosphate from ribose 5-phosphate (RBP), glyceraldehyde 3-phosphate (G3P) and ammonia. The ammonia is provided by the PdxT subunit. Can also use ribulose 5-phosphate and dihydroxyacetone phosphate as substrates, resulting from enzyme-catalyzed isomerization of RBP and G3P, respectively.
  Evidence for the pathway: by sequence model

Pathway: pyridoxal 5'-phosphate biosynthesis (cofactor biosynthesis) in Desulfovibrio desulfuricans (strain ATCC 27774 / DSM 6949 / MB).
